Phospholipid metabolism in Aliivibrio fischeri (strain MJ11) (Vibrio fischeri)

Class: Lipid metabolism

Member: Phosphate acyltransferase, gene plsX (VFMJ11_1870), UniProt B5FG42, EC 2.3.1.274
  a fatty acyl-[ACP] + phosphate = an acyl phosphate + holo-[ACP] [RHEA:42292]
  Location: Cytoplasm
  Function: Catalyzes the reversible formation of acyl-phosphate (acyl-PO(4)) from acyl-[acyl-carrier-protein] (acyl-ACP). This enzyme utilizes acyl-ACP as fatty acyl donor, but not acyl-CoA.
  Evidence for the pathway: by sequence model
Member: Glycerol-3-phosphate acyltransferase, gene plsY (VFMJ11_2359), UniProt B5FB81, EC 2.3.1.275
  an acyl phosphate + sn-glycerol 3-phosphate = a 1-acyl-sn-glycero-3-phosphate + phosphate [RHEA:34075]
  Location: Cell inner membrane; Multi-pass membrane protein
  Function: Catalyzes the transfer of an acyl group from acyl-phosphate (acyl-PO(4)) to glycerol-3-phosphate (G3P) to form lysophosphatidic acid (LPA). This enzyme utilizes acyl-phosphate as fatty acyl donor, but not acyl-CoA or acyl-ACP.
  Evidence for the pathway: by sequence model
